Pathway figure: Cross-Talks Among Bone Morphogenetic Protein (BMP) Signaling and Other Prominent Pathways Involved in Neural Differentiation
Paper: The Cross-Talks Among Bone Morphogenetic Protein (BMP) Signaling and Other Prominent Pathways Involved in Neural Differentiation. Asma Manzari-Tavakoli, et al. Front Mol Neurosci. 2022;15:827275. PMC8965007, F3

Caption: The cross-talk between BMP and cytokines signaling pathway in neural differentiation. (1) The interaction of cytokines and JAK components results in STAT3 phosphorylation and dimerization. Dimerized STAT3 is translocated into the nucleus, leading to astrocyte differentiation. (2) The synergistic effects between cytokines and BMP signaling in astrocyte differentiation are exerted through two different pathways: (a) LIF induces STAT3, while BMP2 activates Smad1 through their receptors. p300, a transcriptional coactivator, interacts with STAT3 and Smad1 resulting in the formation of STAT3/Smad1/p300 transcriptional complex and promotion of astrocyte differentiation (Black arrows). (b) Cytokines (LIF), can create a booster para-regulatory pathway in which activated STAT3 increases the expression of BMP2. The presence of BMP2 increases the activated Smad1 which induces astrogliogenesis (Red arrows).
